Pathway figure: Hidden Role of Non-Canonical Amyloid B Isoforms in Alzheimer’s Disease
Paper: The Hidden Role of Non-Canonical Amyloid β Isoforms in Alzheimer’s Disease. Lukas Busch, et al. Cells. 2022 Nov;11(21):3421. PMC9654995, F3
Text mining of the figure suggests these Homo sapiens genes: APP, SUCLA2, NFIA, NFIB, NFIC, NFIX, ESCO1, SLC26A5

Caption: The amyloidogenic and non-amyloidogenic pathway of APP processing. (A) The non-amyloidogenic pathway is starting by α-secretase cleavage of APP which leads to the release of soluble APPα (sAPPα) and concomitant generation of the α-C-terminal fragment (α-CTF). Subsequent cleavage of the α-CTF by γ-secretase leads to the secretion of the small fragment p3 and release of the APP intracellular C-terminal domain (AICD) into the cytosol. In the amyloidogenic pathway, APP is first cleaved by β-secretase to produce soluble APPβ (sAPPβ) and the membrane retained β-C-terminal fragment (β-CTF). Further processing of the β-CTF by γ-secretase releases AICD as well as the Aβ peptide, which can form neurotoxic oligomers. Aβ production was reported to be higher in neuronal cultures compared to astrocytes or microglia cultures [,]. 3D structures (PDB: 1IYT) are based on NMR experiments by Crescenzi and colleagues []. (B) Glial cells mainly produce N-abridged Aβ peptides (up to 60%) such as Aβ2/3-X or Aβ4/5-x, while neurons produce predominantly Aβ peptides starting at position 1 (80%) [].
